Ortholog: CRISPR-associated protein Cmr5
KEGG ortholog K19141
Symbol: cmr5

[Functional classification]
- KEGG Orthology (KO) > Brite Hierarchies > Protein families: signaling and cellular processes > Prokaryotic defense system
- Prokaryotic defense system > CRISPR-Cas system > Type III CRISPR-Cas system > Subtype III-B factors

[Cross-references]
- COG: COG3337

[References]
- Hale CR et al. RNA-guided RNA cleavage by a CRISPR RNA-Cas protein complex. Cell 139:945-56 (2009) doi:10.1016/j.cell.2009.07.040
